# 2-[(L-alanin-3-ylcarbamoyl)methyl]-3-(2-aminoethylcarbamoyl)-2-hydroxypropanoate:2-oxoglutarate ligase (staphyloferrin B-forming)
KEGG reaction R12312

Equation:
ATP + 2-[(L-Alanin-3-ylcarbamoyl)methyl]-3-(2-aminoethylcarbamoyl)-2-hydroxypropanoate + 2-Oxoglutarate <=> AMP + Diphosphate + Staphyloferrin B

Compounds:
- ATP (C00002, C10H16N5O13P3)
- Diphosphate (C00013, H4P2O7)
- AMP (C00020, C10H14N5O7P)
- 2-Oxoglutarate (C00026, C5H6O5)
- 2-[(L-Alanin-3-ylcarbamoyl)methyl]-3-(2-aminoethylcarbamoyl)-2-hydroxypropanoate (C22074, C11H20N4O7)
- Staphyloferrin B (C22075, C16H24N4O11)

Pathways:
- Biosynthesis of various other secondary metabolites (map00997)
- Metabolic pathways (map01100)
- Biosynthesis of secondary metabolites (map01110)

Modules:
- Staphyloferrin B biosynthesis, L-serine => staphyloferrin B (M00875)

Enzymes:
- staphyloferrin B synthase (EC 6.3.2.56)

Orthologs:
- staphyloferrin B/achromobactin synthase (sbnC, acsA, K23375)
